Organism: Bos taurus
Type: enzyme
EC: 7.1.1.2
General function: Involved in NADH dehydrogenase (ubiquinone) activity
Specific function: Core subunit of the mitochondrial membrane respiratory chain NADH dehydrogenase (Complex I) that is believed to belong to the minimal assembly required for catalysis. Complex I functions in the transfer of electrons from NADH to the respiratory chain. The immediate electron acceptor for the enzyme is believed to be ubiquinone.

Associated metabolites:
NAD; Ubiquinol; QH2; NADH; Ubiquinone; Ubiquinol-6

Protein: NADH-ubiquinone oxidoreductase chain 4L (gene MT-ND4L, UniProt P03902, BMDBP00326)